AGER (advanced glycosylation end product-specific receptor)
Signalling relations curated in SPIKE. Organism: Homo sapiens.

- Interacts with: NCK1 [PMID 17474147]; RHOA (IP) [PMID 19944695]; TTR [PMID 16716307]; S100B [PMID 17660747]